(3E)-2-oxohex-3-enedioate (cpd30756) in ModelSEED biochemistry

formula C6H4O5, charge -2, mass 158.0; SMILES O=C([O-])C/C=C/C(=O)C(=O)[O-]; InChIKey QTHJXLFFFTVYJC-OWOJBTEDSA-L

Synonyms: 2-oxalocrotonate; 3-oxo-3-hexenedioate

MetaCyc CPD-8742; ChEBI 64908

Formed in:
- (2Z,4E)-2-hydroxyhexa-2,4-dienedioate <=> (3E)-2-oxohex-3-enedioate (rxn23401)
- 4-Oxalocrotonate <=> (3E)-2-oxohex-3-enedioate (rxn37160, EC 5.3.2.-)
- H2O + o-Aminomuconate => NH3 + (3E)-2-oxohex-3-enedioate (rxn42805, EC 3.5.99.5)
- 2-Hydroxymuconate <=> (3E)-2-oxohex-3-enedioate (rxn50187)
Consumed in:
- NADH + H+ + (3E)-2-oxohex-3-enedioate => NAD + 2-Oxoadipate (rxn44063)
- H+ + (3E)-2-oxohex-3-enedioate => CO2 + (2Z)-2-hydroxypenta-2,4-dienoate (rxn48231)
- H+ + (3E)-2-oxohex-3-enedioate => CO2 + Oxopent-4-enoate (rxn49610)